iDPM21RW: Model of Dolosigranulum pigrum 83VPs KB5 (BioModels MODEL2012220003): Fatty acid biosynthesis - Dolosigranulum pigrum
Organism: Dolosigranulum pigrum
19 reactions and 12 genes.

1. 3-hydroxyacyl-[acyl-carrier-protein] dehydratase (n-C18:0), EC 4.2.1.61, 2.3.1.-, 4.2.1.-
   (R)-3-Hydroxyoctadecanoyl-[acyl-carrier protein] -> H2O + Trans-octadec-2-enoyl-[acyl-carrier protein]  (cytosol)
   Genes: WP_077863164.1
   KEGG R07764; MetaNetX MNXR94883

2. 3-oxoacyl-[acyl-carrier-protein] reductase (n-C10:0), EC 1.1.1.100, 2.3.1.86, 2.3.1.-, 2.3.1.85
   3-Oxodecanoyl-[acyl-carrier protein] + H+ + Nicotinamide adenine dinucleotide phosphate - reduced <-> (R)-3-Hydroxydecanoyl-[acyl-carrier protein] + Nicotinamide adenine dinucleotide phosphate  (cytosol)
   Genes: WP_143332978.1 or WP_143333036.1 or WP_143333243.1
   KEGG R04534; MetaNetX MNXR94941

3. 3-hydroxyacyl-[acyl-carrier-protein] dehydratase (n-C10:0), EC 4.2.1.60, 4.2.1.61, 2.3.1.86, 2.3.1.-, 2.3.1.85, 4.2.1.58, 4.2.1.59
   (R)-3-Hydroxydecanoyl-[acyl-carrier protein] -> H2O + Trans-Dec-2-enoyl-[acyl-carrier protein]  (cytosol)
   Genes: WP_077863164.1
   KEGG R04535; MetaNetX MNXR94876

4. 3-oxoacyl-[acyl-carrier-protein] reductase (n-C12:0), EC 1.1.1.100, 2.3.1.86, 2.3.1.-, 2.3.1.85
   3-Oxododecanoyl-[acyl-carrier protein] + H+ + Nicotinamide adenine dinucleotide phosphate - reduced <-> (R)-3-Hydroxydodecanoyl-[acyl-carrier protein] + Nicotinamide adenine dinucleotide phosphate  (cytosol)
   Genes: WP_143332978.1 or WP_143333036.1 or WP_143333243.1
   KEGG R04964; MetaNetX MNXR94942

5. 3-hydroxyacyl-[acyl-carrier-protein] dehydratase (n-C12:0), EC 4.2.1.60, 4.2.1.61, 2.3.1.86, 2.3.1.-, 2.3.1.85, 4.2.1.58, 4.2.1.59
   (R)-3-Hydroxydodecanoyl-[acyl-carrier protein] -> H2O + Trans-Dodec-2-enoyl-[acyl-carrier protein]  (cytosol)
   Genes: WP_077863164.1
   KEGG R04965; MetaNetX MNXR94877

6. 3-oxoacyl-[acyl-carrier-protein] reductase (n-C14:0), EC 1.1.1.100, 2.3.1.86, 2.3.1.-, 2.3.1.85
   3-Oxotetradecanoyl-[acyl-carrier protein] + H+ + Nicotinamide adenine dinucleotide phosphate - reduced <-> (R)-3-Hydroxytetradecanoyl-[acyl-carrier protein] + Nicotinamide adenine dinucleotide phosphate  (cytosol)
   Genes: WP_143332978.1 or WP_143333036.1 or WP_143333243.1
   KEGG R04566; MetaNetX MNXR94944

7. 3-hydroxyacyl-[acyl-carrier-protein] dehydratase (n-C14:0), EC 4.2.1.61, 2.3.1.86, 2.3.1.-, 2.3.1.85, 4.2.1.59
   (R)-3-Hydroxytetradecanoyl-[acyl-carrier protein] -> H2O + Trans-Tetradec-2-enoyl-[acyl-carrier protein]  (cytosol)
   Genes: WP_077863164.1
   KEGG R04568; MetaNetX MNXR94879

8. 3-oxoacyl-[acyl-carrier-protein] reductase (n-C16:0), EC 1.1.1.100, 2.3.1.86, 2.3.1.-, 2.3.1.85
   3-Oxohexadecanoyl-[acyl-carrier protein] + H+ + Nicotinamide adenine dinucleotide phosphate - reduced <-> R-3-hydroxypalmitoyl-[acyl-carrier protein] + Nicotinamide adenine dinucleotide phosphate  (cytosol)
   Genes: WP_143332978.1 or WP_143333036.1 or WP_143333243.1
   KEGG R04543; MetaNetX MNXR94946

9. 3-hydroxyacyl-[acyl-carrier-protein] dehydratase (n-C16:0), EC 4.2.1.61, 2.3.1.86, 2.3.1.-, 2.3.1.85, 4.2.1.59
   R-3-hydroxypalmitoyl-[acyl-carrier protein] -> H2O + Trans-Hexadec-2-enoyl-[acyl-carrier protein]  (cytosol)
   Genes: WP_077863164.1
   KEGG R04544; MetaNetX MNXR94881

10. 3-oxoacyl-[acyl-carrier-protein] reductase (n-C6:0), EC 1.1.1.100, 2.3.1.86, 2.3.1.-, 2.3.1.85
   3-Oxohexanoyl-[acyl-carrier protein] + H+ + Nicotinamide adenine dinucleotide phosphate - reduced <-> (R)-3-Hydroxyhexanoyl-[acyl-carrier protein] + Nicotinamide adenine dinucleotide phosphate  (cytosol)
   Genes: WP_143332978.1 or WP_143333036.1 or WP_143333243.1
   KEGG R04953; MetaNetX MNXR94952

11. 3-hydroxyacyl-[acyl-carrier-protein] dehydratase (n-C6:0), EC 2.3.1.86, 2.3.1.-, 2.3.1.85, 4.2.1.58, 4.2.1.59
   (R)-3-Hydroxyhexanoyl-[acyl-carrier protein] -> H2O + Trans-Hex-2-enoyl-[acyl-carrier protein]  (cytosol)
   Genes: WP_077863164.1
   KEGG R04954; MetaNetX MNXR94887

12. 3-oxoacyl-[acyl-carrier-protein] reductase (n-C8:0), EC 1.1.1.100, 2.3.1.86, 2.3.1.-, 2.3.1.85
   3-Oxooctanoyl-[acyl-carrier protein] + H+ + Nicotinamide adenine dinucleotide phosphate - reduced <-> (R)-3-Hydroxyoctanoyl-[acyl-carrier protein] + Nicotinamide adenine dinucleotide phosphate  (cytosol)
   Genes: WP_143332978.1 or WP_143333036.1 or WP_143333243.1
   KEGG R04536; MetaNetX MNXR94953

13. 3-hydroxyacyl-[acyl-carrier-protein] dehydratase (n-C8:0), EC 4.2.1.61, 2.3.1.86, 2.3.1.-, 2.3.1.85, 4.2.1.58, 4.2.1.59
   (R)-3-Hydroxyoctanoyl-[acyl-carrier protein] -> H2O + Trans-Oct-2-enoyl-[acyl-carrier protein]  (cytosol)
   Genes: WP_077863164.1
   KEGG R04537; MetaNetX MNXR94888

14. Acetyl-CoA carboxylase, EC 6.4.1.2
   Acetyl-CoA + ATP + Bicarbonate -> ADP + H+ + Malonyl-CoA + Phosphate  (cytosol)
   Genes: WP_112779027.1 or WP_143333039.1 or (WP_112779027.1 and WP_143333038.1) or (WP_112779027.1 and WP_143333039.1) or (WP_112779026.1 and WP_112779027.1 and WP_143333039.1) or (WP_112779027.1 and WP_143333038.1 and WP_143333039.1)
   Rhea 11310, 11311; KEGG R00742; MetaNetX MNXR95219

15. Malonyl-CoA-ACP transacylase, EC 2.3.1.86, 2.3.1.-, 2.3.1.85, 2.3.1.0, 2.3.1.39
   Acyl carrier protein + Malonyl-CoA <-> Coenzyme A + Malonyl-[acyl-carrier protein]  (cytosol)
   Genes: WP_004636558.1
   KEGG R01626; MetaNetX MNXR101421

16. Beta-ketoacyl-ACP synthase, EC 2.3.1.86, 2.3.1.-, 2.3.1.180, 2.3.1.41, 2.3.1.85, 2.3.1.179
   Acetyl-ACP + H+ + Malonyl-[acyl-carrier protein] -> Acyl carrier protein + Acetoacetyl-ACP + CO2  (cytosol)
   Genes: WP_143333037.1 or (WP_112787914.1 and WP_143333037.1)
   KEGG R04355; MetaNetX MNXR100912

17. Acetyl-CoA ACP transacylase, EC 2.3.1.86, 2.3.1.-, 2.3.1.180, 2.3.1.41, 2.3.1.85, 2.3.1.179, 2.3.1.38
   Acyl carrier protein + Acetyl-CoA <-> Acetyl-ACP + Coenzyme A  (cytosol)
   Genes: WP_112787914.1 or WP_143333037.1 or (WP_004636558.1 and WP_112787914.1)
   KEGG R01624; MetaNetX MNXR95376

18. Beta-ketoacyl-ACP synthase (2), EC 2.3.1.180
   Acetyl-CoA + H+ + Malonyl-[acyl-carrier protein] -> Acetoacetyl-ACP + CO2 + Coenzyme A  (cytosol)
   Genes: WP_112787914.1 or WP_143333037.1 or (WP_112787914.1 and WP_143333037.1)
   KEGG R10707; MetaNetX MNXR100913

19. Fatty acid  CoA ligase  hexadecanoate, EC 6.2.1.3
   ATP + Coenzyme A + Hexadecanoate (n-C16:0) -> AMP + Palmitoyl-CoA (n-C16:0CoA) + Diphosphate  (cytosol)
   Genes: WP_112778780.1
   Rhea 30751, 30752; KEGG R01280; MetaNetX MNXR99153

Genes: WP_077863164.1, WP_143332978.1, WP_143333036.1, WP_143333243.1, WP_112779027.1, WP_143333039.1, WP_143333038.1, WP_112779026.1, WP_112787914.1, WP_143333037.1, WP_004636558.1, WP_112778780.1